glutamate degradation III (via 4-aminobutyrate)

Organism: Mus musculus
Source: MouseCyc (gene list; steps from MetaCyc)

Reactions in order:
1. NAD(P)H + 2-oxoglutarate + ammonium + H+ <=> NAD(P)+ + H2O + L-glutamate (EC 1.4.1.3; GLUTAMATE-DEHYDROGENASE-NADP+-RXN)
2. L-glutamate + H+ => 4-aminobutanoate + CO2 (EC 4.1.1.15; GLUTDECARBOX-RXN)
3. 4-aminobutanoate + 2-oxoglutarate => succinate semialdehyde + L-glutamate (EC 2.6.1.19; GABATRANSAM-RXN)
4. succinate semialdehyde + H2O + NAD+ => succinate + NADH + 2 H+ (EC 1.2.1.24; SUCCINATE-SEMIALDEHYDE-DEHYDROGENASE-RXN)

Genes (4): Abat, Gad2, Gad1, Aldh5a1

Identifier: GLUDEG-I-PWY
Synonyms: GABA shunt
Pathway class: 4-Aminobutanoate Degradation; L-glutamate Degradation
Sub-pathways: 4-aminobutanoate degradation I
Expected taxonomic range: Metazoa
